Caption: Biosynthetic Pathway of MAs.The pathway downstream of the horizontal dashed line is specific to graminaceous plants. DMAS, deoxymugineic acid synthase.
Paper: Role of Nicotianamine in the Intracellular Delivery of Metals and Plant Reproductive Development. Michiko Takahashi, et al. Plant Cell. 2003 Jun;15(6):1263-1280. PMC156365, F1
Pathway figure: Biosynthetic Pathway of MAs.The pathway downstream of the horizontal dashed line is specific to graminaceous plants
